Organism: Drosophila sechellia (Fruit fly)

Member: Cytochrome c oxidase subunit 1, gene mt:CoI, UniProt Q34391, EC 7.1.1.9
  4 Fe(II)-[cytochrome c] + O2 + 8 H(+)(in) => 4 Fe(III)-[cytochrome c] + 2 H2O + 4 H(+)(out) [RHEA:11436]
  Cofactors: heme, Cu cation
  Location: Mitochondrion inner membrane; Multi-pass membrane protein
  Function: Component of the cytochrome c oxidase, the last enzyme in the mitochondrial electron transport chain which drives oxidative phosphorylation. The respiratory chain contains 3 multisubunit complexes succinate dehydrogenase (complex II, CII), ubiquinol-cytochrome c oxidoreductase (cytochrome b-c1 complex, complex III, CIII) and cytochrome c oxidase (complex IV, CIV), that cooperate to transfer electrons derived from NADH and succinate to molecular oxygen, creating an electrochemical gradient over the inner membrane that drives transmembrane transport and the ATP synthase. Cytochrome c oxidase is the component of the respiratory chain that catalyzes the reduction of oxygen to water. Electrons originating from reduced cytochrome c in the intermembrane space (IMS) are transferred via the dinuclear copper A center (CU(A)) of subunit 2 and heme A of subunit 1 to the active site in subunit 1, a binuclear center (BNC) formed by heme A3 and copper B (CU(B)). The BNC reduces molecular oxygen to 2 water molecules using 4 electrons from cytochrome c in the IMS and 4 protons from the mitochondrial matrix.
  Evidence for the pathway: by similarity

Pathway: oxidative phosphorylation (energy metabolism) in Drosophila sechellia (Fruit fly).
